Caption: Schematic illustration of the molecular mechanism underlying of biomass combustion soluble constituent (BCSC)-induced cytotoxicity in human pulmonary alveolar epithelial cells (HPAEpiC). The p53 signaling pathway was activated after HPAEpiC exposure to BCSCs, significantly enhancing the expression of Bax, cleaved caspase-9, and cleaved caspase-3, and inhibiting Bcl-2 expression
Paper: Cytotoxicity analysis of biomass combustion particles in human pulmonary alveolar epithelial cells on an air–liquid interface/dynamic culture platform. Shaorui Ke, et al. Part Fibre Toxicol. 2021;18:31. PMC8379799, F7
Pathway figure: Cytotoxicity analysis of biomass combustion particles in human pulmonary alveolar epithelial cells on an air–liquid interface/dynamic culture platform
